Xeroderma Pigmentosum C: A Valuable Tool to Decipher the Signaling Pathways in Skin Cancers
Xeroderma Pigmentosum C: A Valuable Tool to Decipher the Signaling Pathways in Skin Cancers. A. Nasrallah, et al. Oxid Med Cell Longev. 2021;2021:6689403. PMC8495593, F3

PI3K/AKT1, CSNK2A1 (CK2 α 1), MAPK, and NFE2L2 (NRF2) signaling pathways regulating NER's pathway. The PI3K/AKT1 and MAPK pathways regulate XPC positively via EP300, the CSNK2A1 pathway also can affect positively both XPC and XRCC1-Lig3 complex, and the NRF2 pathway can enhance NER's activity positively by inducing the expression of antioxidant enzymes inhibiting ROS. On the other hand, AKT also can inhibit XPC under certain conditions. “Created with http://BioRender.com/.”

Possible Homo sapiens genes, matched automatically to the figure's text: XPC, PCNA, XPA
